MNXR203101: reaction in the MetaNetX namespace

Reaction: UDP + 15-O-(beta-D-glucuronosyl)-prostaglandin B1 + H(+) = UDP-alpha-D-glucuronate + prostaglandin B1
Mass and charge balanced.
Compounds:
- UDP (MNXM1102128; chebi:58223), C9H11N2O12P2, charge -3, SMILES O=C1C=CN([C@@H]2O[C@H](COP(=O)([O-])OP(=O)([O-])[O-])[C@@H](O)[C@H]2O)C(=O)N1
- 15-O-(beta-D-glucuronosyl)-prostaglandin B1 (MNXM1411642; chebi:231330), C26H38O10, charge -2, SMILES CCCCC[C@@H](/C=C/C1=C(CCCCCCC(=O)[O-])C(=O)CC1)O[C@@H]1O[C@H](C(=O)[O-])[C@@H](O)[C@H](O)[C@H]1O
- H(+) (MNXM1; mnx:PROTON), H, charge 1, SMILES [H+]
- UDP-alpha-D-glucuronate (MNXM1104890; chebi:58052), C15H19N2O18P2, charge -3, SMILES O=C1C=CN([C@@H]2O[C@H](COP(=O)([O-])OP(=O)([O-])O[C@H]3O[C@H](C(=O)[O-])[C@@H](O)[C@H](O)[C@H]3O)[C@@H](O)[C@H]2O)C(=O)N1
- prostaglandin B1 (MNXM78287; chebi:133393), C20H31O4, charge -1, SMILES CCCCC[C@H](O)/C=C/C1=C(CCCCCCC(=O)[O-])C(=O)CC1

The same reaction in each source database:
- Rhea 79935: prostaglandin B1 + UDP-alpha-D-glucuronate = 15-O-(beta-D-glucuronosyl)-prostaglandin B1 + UDP + H(+)
